Candidate Homo sapiens genes, from OCR of the figure and alias matching: CTSL, NLN, FBP1, FOLR1, FOLR2, FUBP1, RAB14, SHBG, CCHCR1, CD2AP, CRPPA, CXCL9, CMPK1, SMCP, MOCOS, ZC4H2, DECR1, ATP8A2, PSEN2, TFF1, TAS2R64P, WDTC1, DNAH8, PAEP, PREP, PTPN22, SERPINA3, GATA3, SMS, TBX4, SEPHS1, PDSS1, HLCS, CYCS, GGPS1, CCRL2, EIF2AK1, TSPO, CHRM3, SLC26A4, PTGDS, SLC6A8, RREB1

Caption: General metabolic pathway of fucoxanthin biosynthesis. Abbreviations: AACT, acetoacetyl-CoA thiolase; BKT, beta-carotenoid ketolase; BPG, 1,3-bisphosphoglycerate; CBB, Calvin–Benson–Bassham; CDP-ME, 4-diphosphocytidyl-2-C-methylerythritol; CDP-MEP, 4-diphosphocytidyl-2-C-methyl-d-erythritol 2-phosphate; CHYb, beta-carotenoid hydroxylase; CMK, 4-diphosphocytidyl-2-C-methyl-d-erythritol kinase; CMS, 2-C-methyl-d-erythritol 4-phosphate cytidylyltransferase; CRTISO, carotenoid isomerase; CYP97, cytochrome P450 hydroxylase; DDE, diadinoxanthin de-epoxidase; DHAP, dihydroxyacetone phosphate; DEP, diatoxanthin epoxidase; DMAPP, dimethylallyl pyrophosphate; DXR, 1-deoxy-d-xylulose 5-phosphate reductoisomerase; DXP, 1-deoxy-d-xylulose 5-phosphate; DXS, 1-deoxy-d-xylulose 5-phosphate synthase; E4P, erythrose 4-phosphate; FBP, fructose 1,6-bisphosphate; F6P, fructose 6-phosphate; GAP, glyceraldehyde 3-phosphate; GGPP, geranylgeranyl diphosphate; GGPPS, geranylgeranyl diphosphate synthase; GPP, geranyl diphosphate; GPPS, geranyl diphosphate synthase; HCR, HMG-CoA reductase; HCS, hydroxymethylglutaryl-CoA synthase; HDR, 4-hydroxy-3-methylbut-2-en-1-yl diphosphate reductase; HDS, 4-hydroxy-3-methylbut-2-en-1-yl diphosphate synthase; HGM-CoA, 3-hydroxy-3-methylglutaryl-CoA; HMB-PP, (E)−4-hydroxy-3-methylbut-2-enyl pyrophosphate; IPP, isopentenyl pyrophosphate; IPPI, isopentenyl-diphosphate isomerase; IspS, isoprene synthase; LCYb, lycopene beta cyclase; LCYe, lycopene epsilon cyclase; MCS, 2-C-methyl-d-erythritol 2,4-cyclodiphosphate synthase; LMS, limonene synthase; MEcPP, 2-C-methyl-d-erythritol 2,4-cyclodiphosphate; MEP, 2-C-methylerythritol 4-phosphate; MK, mevalonate-5-kinase; MPK, phosphomevalonate kinase; MPPD, mevalonate-5-pyrophosphate decarboxylase; NXS, neoxanthin synthase; PDS, phytoene desaturase; PEP, phosphoenolpyruvate; PSI, photosystem I; PSII, photosystem II; PSY, phytoene synthase; 2PG, 2-phosphoglycerate; 3PG, 3-phosphoglycerate; RuBP, ribulose 1,5-bisphosphate; R5P, ribose 5-phosphate; Ru5P, ribulose 5-phosphate; SBP, sedoheptulose 1,7-bisphosphate; S7P, sedoheptulose 7-phosphate; TCA, tricarboxylic acid; VDE, violaxanthin de-epoxidase; VDL, violaxanthin de-epoxidase-like; Xu5P, xylulose 5-phosphate; ZDS, zeta-carotene desaturase; ZEP, zeaxanthin epoxidase; ZISO, zeta-carotene isomerase
Paper: Metabolic engineering and cultivation strategies for efficient production of fucoxanthin and related carotenoids. Kenya Tanaka, et al. Appl Microbiol Biotechnol. 2025 Mar 4;109(1). PMC11880063, F2
Pathway figure: General metabolic pathway of fucoxanthin biosynthesis
